Autophagy and UPR pathways as well as their interconnection in SARC-CoV-2 pathogenesis
Emerging Molecular Prospective of SARS-CoV-2: Feasible Nanotechnology Based Detection and Inhibition. Sushmita Patra, et al. Front Microbiol. 2020;11:2098. PMC7606273, FIGURE 1

Schematic representation of autophagy and UPR pathways as well as their interconnection in SARC-CoV-2 pathogenesis. Unfolded protein response (UPR), protein kinase R-like endoplasmic reticulum kinase (PERK), serine/threonine-protein kinase/endoribonuclease inositol-requiring enzyme 1 (IRE1), activating transcription factor 6 (ATF6), activating transcription factor 4 (ATF4), C/EBP homologous protein (CHOP), mitogen-activated protein kinase (MAPK)/c-Jun N-terminal kinase (JNK) pathway, B-cell lymphoma 2(BCL2), Beclin 1 (BECN1), mechanistic target of rapamycin (MTOR), serine/threonine-specific protein kinase (AKT).

Automatic matches of the figure's words to Homo sapiens gene names (unchecked): ACE, ATF4, BECN1, MTOR, ATF6
